Coformycin
Mus musculus, Comparative Toxicogenomics Database, MeSH D003070

Interactions in context:
- [Adenosine co-treated with Coformycin] results in decreased expression of FASL mRNA (PMID 11992407)
- [Adenosine co-treated with Coformycin] results in decreased expression of GZMB mRNA (PMID 11992407)
- [Adenosine co-treated with Coformycin] results in decreased expression of IFNG protein (PMID 11992407)
- [Adenosine co-treated with Coformycin] results in decreased expression of IL2 protein (PMID 11992407)
- [Adenosine co-treated with Coformycin] results in decreased expression of PRF1 mRNA (PMID 11992407)
- [Adenosine co-treated with Coformycin] results in decreased expression of TNFSF10 mRNA (PMID 11992407)
